Relations of Homo sapiens HLA-H in Comparative Toxicogenomics Database, through Pathway Commons

HLA-H is affected by 17beta-estradiol [PMID 21185374]; Arsenic Trioxide [PMID 19128835]; N,N-diethyl-m-toluamide [PMID 28991164]; benzo[a]pyrene [PMID 27901495]; cannabidiol [PMID 27932991]; ceric oxide [PMID 24821434]; cisplatin [PMID 27392435]; fipronil [PMID 28991164]; sodium arsenite [PMID 25879800].